# Syringolin A
KEGG compound C15701

[Properties]
- Formula: C24H39N5O6
- Exact mass: 493.2900
- Mol weight: 493.60
- Sequence: 0 Val  1 Lys  2 Val  3 Man
- Type: PKNRP
- Organism: Pseudomonas syringae
- Gene: 0 sylC [UP:Q83Y49]; 1-3 sylD [UP:Q83Y48]

[Comment]
- 1 Lys is modified by 3,4-dehydro. (i.e. 3,4-Dehydrolysine)

[Cross-references]
- PubChem: 47205027
- ChEBI: 181397 80033
- KNApSAcK: C00029068
- NIKKAJI: J1.448.532E
